# ABI1-EPS8L3-SOS1 complex

Organism: Homo sapiens
Source: CORUM
Cell line: 293T cells
Purification: anti tag coimmunoprecipitation
Reference: PMID 14565974

The lack of Rac-GEF activity in eps8L3-containing complexes indicated that some additional molecular characteristics, shared by eps8, eps8L1, and eps8L2, are not present in eps8L3. Eps8, eps8L1, and L2, but not eps8L3 could directly associate to F-actin.

Subunits (3):
- EPS8L3 (EPS8 signaling adaptor L3): Epidermal growth factor receptor kinase substrate 8-like protein 3
- ABI1 (abl interactor 1): Abl interactor 1
- SOS1 (SOS Ras/Rac guanine nucleotide exchange factor 1): Son of sevenless homolog 1

Functions: cell surface receptor protein tyrosine kinase signaling pathway; small GTPase-mediated signal transduction; actin cytoskeleton organization
